The Curli Fiber Subunit Porin, CgsA, CsgG (CsgG) Family (TC 1.B.48)
============================================================

Transporter Classification Database family. Class 1: Channels/Pores; subclass 1.B: β-Barrel Porins.

Amyloids are insoluble fibrillar protein deposits with an underlying cross-β-structure initially discovered in the context of human diseases. However, it is now clear that the same fibrillar structure is used by many organisms, from bacteria to humans, in order to achieve a diverse range of biological functions. These functions include structure and protection (e.g. curli and chorion proteins, and insect and spider silk proteins), aiding interface transitions and cell-cell recognition (e.g. chaplins, rodlins and hydrophobins), protein control and storage (e.g. Microcin E492, modulins and PMEL), and epigenetic inheritance and memory [e.g. Sup35, Ure2p, HET-s and CPEB (cytoplasmic polyadenylation element-binding protein)] (Pham et al. 2014).

Evidence has been presented showing that the CsgA curli subunit is exported across the outer membranes of enteric bacteria via the CsgG protein of 277 aas. CsgG (of the DUF3897 or COG5616 family) forms oligomeric pores in the outer membranes of enteric bacteria. (Chapman et al., 2003; Robinson et al., 2006). CsgA forms extracellular fimbriae that enable biofilm formation and promote pathogenicity. Proteins encoded by the curli specific genes (csgA-G) are required for curli production. Taylor et al. 2011 determined the structure of CsgC and derived a structural model of the outer-membrane subunit translocator CsgG. CsgC proved to be related to the N-terminal domain of DsbD (TC#5.A.1.1.1), both in structure and oxido-reductase capability. Furthermore, CsgG belongs to the nascent class of helical outer-membrane macromolecular exporters. A cysteine in a CsgG transmembrane helix is a potential target of CsgC, and mutation of this residue influences curli assembly.

As noted above, CsgAs are amyloid fibers associated with biofilm formation, host cell adhesion and invasion. They are the major fiber subunits. CsgG forms a complex with two other curli assembly proteins, CsgE and CsgF. (Robinson et al., 2006). Purified CsgG assembles into an oligomeric complex with an apparent central pore. Antibiotic sensitivity assays demonstrated that overexpression of CsgG rendered Escherichia coli susceptible to the antibiotic erythromycin. A 22-amino-acid sequence at the N-terminus of CsgA was sufficient to direct heterologous proteins to the CsgG secretion apparatus (Robinson et al. 2006; Epstein et al. 2009).

Amyloid fibers have a yield-strength comparable to steel (Smith et al., 2006) and have protease and detergent resistant-properties that have been harnessed by a variety of organisms. Extracellular amyloid, helps create a proteinaceous matrix that enables surface adhesion and colony formation. The primary structural component of the curli fibers, CsgA, is secreted from bacterial cells in a soluble form (Chapman et al., 2002; Barnhart and Chapman, 2006). CsgB nucleates fibrillization of CsgA (Fowler et al., 2007). Curli fibers are generated in a highly regulated process involving six proteins encoded by two operons. Expression of the components of curli is regulated by several environmental conditions including temperature, salt and nutrient availability (Barnhart and Chapman, 2006). It has been hypothesized that curli fibers are involved in host invasion and pathogenesis through their activation of host extracellular matrix remodeling enzymes (Barnhart and Chapman, 2006).

CsgA is actively secreted to the extracellular milieu, but CsgB is surface located. The curli export/assembly protein, CsgG, is an outer membrane lipoprotein (Loferer et al. 1997), resistant to protease digestion both in vivo and in vitro. It is possible to modulate the steady-state levels of CsgA and CsgB by varying the amounts of CsgG. Curli production and steady-state levels of CsgA and CsgB can be increased above wild-type levels by overexpression of CsgG.

Extracellular curli fimbriae enable biofilm formation and promote pathogenicity. Proteins encoded by the curli specific genes (csgA-G) are required for curli production. The structure of the outer-membrane subunit translocator CsgG has been determined (Taylor et al. 2011) and updated (Goyal et al. 2014 (PMID# 25219853)). CsgC is related to the N-terminal domain of DsbD, both in structure and oxido-reductase capability.

Curli are functional amyloid fibres that constitute the major protein component of the extracellular matrix in pellicle biofilms formed by Bacteroidetes and Proteobacteria (predominantly of the α and γ classes). They provide a fitness advantage in pathogenic strains and induce a strong pro-inflammatory response during bacteraemia. Curli formation requires a dedicated protein secretion machinery comprising the outer membrane lipoprotein CsgG and two soluble accessory proteins, CsgE and CsgF. Goyal et al. (2014) reported the X-ray structure of E. coli CsgG in a non-lipidated, soluble form as well as in its native membrane-extracted conformation. CsgG forms an oligomeric transport complex composed of nine anticodon-binding-domain-like units that give rise to a 36-stranded β-barrel that traverses the bilayer and is connected to a cage-like vestibule in the periplasm. The transmembrane and periplasmic domains are separated by a 0.9-nm channel constriction composed of three stacked concentric phenylalanine, asparagine and tyrosine rings that may guide the extended polypeptide substrate through the secretion pore. The specificity factor, CsgE, forms a nonameric adaptor that binds and closes off the periplasmic face of the secretion channel, creating a 24,000 Å3 pre-constriction chamber. The structural, functional and electrophysiological analyses reported by Goyal et al. (2014) imply that CsgG is an ungated, non-selective, protein secretion channel that employs a diffusion-based, entropy-driven transport mechanism.

The reaction catalyzed by CsgG is:

CsgA (periplasm) → CsgA (external medium)